Pathway figure: Mortalin maintains breast cancer stem cells stemness via activation of Wnt/GSK3B/Beta-catenin signaling pathway
Paper: Mortalin maintains breast cancer stem cells stemness via activation of Wnt/GSK3β/β-catenin signaling pathway. Bo Wei, et al. Am J Cancer Res. 2021;11(6):2696-2716. PMC8263651, F8
Text mining of the figure suggests these Homo sapiens genes: APC, GSK3B, CTNNB1, LRP6, LRP5, CCND1

Caption: Proposed model to illustrate the mechanisms of mortalin promote cell proliferation and maintain stemness by Wnt/GSK3β/β-catenin signaling pathway. Original Western blotting images are presented in .
